EC 5.3.1.14: L-rhamnose isomerase

Reaction catalysed:
- L-rhamnopyranose = L-rhamnulose
Other names: rhamnose isomerase
Comments:
- The enzyme binds the closed ring form of the substrate and catalyzes ring opening to generate a form of open-chain conformation that is coordinated to one of the metal sites.
- Isomerization proceeds via a hydride-shift mechanism.
- While the enzyme from the bacterium Escherichia coli is specific for L-rhamnose, the enzyme from the bacterium Pseudomonas stutzeri has broad substrate specificity and catalyzes the interconversion of L-mannose and L-fructose, L-lyxose and L-xylulose, D-ribose and D-ribulose, and D-allose and D-psicose.
Class: Isomerases (EC 5.-.-.-) > Intramolecular oxidoreductases (EC 5.3.-.-) > Interconverting aldoses and ketoses (EC 5.3.1.-)
Rhea reactions: L-rhamnopyranose = L-rhamnulose (RHEA:23160)
Cofactors recorded on its proteins: Mn(2+) (72)
Pathways recorded on its proteins:
- Carbohydrate degradation; L-rhamnose degradation; glycerone phosphate from L-rhamnose (73)

Swiss-Prot proteins (72 in 72 organisms):
- Bacillus subtilis (strain 168): rhaA (O05264)
- Bacteroides thetaiotaomicron (strain ATCC 29148 / DSM 2079 / JCM 5827 / CCUG 10774 / NCTC 10582 / VPI-5482 / E50): rhaA (Q8A1A2)
- Citrobacter koseri (strain ATCC BAA-895 / CDC 4225-83 / SGSC4696): rhaA (A8AL30)
- Clostridium beijerinckii (strain ATCC 51743 / NCIMB 8052) (Clostridium acetobutylicum): rhaA (A6LQK4)
- Cronobacter sakazakii (strain ATCC BAA-894) (Enterobacter sakazakii): rhaA (A7ML61)
- Enterobacter sp. (strain 638): rhaA (A4WG93)
- Enterococcus faecalis (strain ATCC 700802 / V583): rhaA (Q838L2)
- Escherichia coli (strain 55989 / EAEC): rhaA (B7L9F3)
- Escherichia coli (strain ATCC 8739 / DSM 1576 / NBRC 3972 / NCIMB 8545 / WDCM 00012 / Crooks): rhaA (B1IVH5)
- Escherichia coli (strain K12 / DH10B): rhaA (B1XB70)
- Escherichia coli (strain K12 / MC4100 / BW2952): rhaA (C5A071)
- Escherichia coli (strain K12): rhaA (P32170)
- Escherichia coli (strain SE11): rhaA (B6I4P5)
- Escherichia coli (strain SMS-3-5 / SECEC): rhaA (B1LMU3)
- Escherichia coli O127:H6 (strain E2348/69 / EPEC): rhaA (B7UNM4)
- Escherichia coli O139:H28 (strain E24377A / ETEC): rhaA (A7ZUB4)
- Escherichia coli O157:H7: rhaA (P58506)
- Escherichia coli O157:H7 (strain EC4115 / EHEC): rhaA (B5YZ40)
- Escherichia coli O17:K52:H18 (strain UMN026 / ExPEC): rhaA (B7NFK1)
- Escherichia coli O1:K1 / APEC: rhaA (A1AI80)
- Escherichia coli O45:K1 (strain S88 / ExPEC): rhaA (B7MI35)
- Escherichia coli O6:H1 (strain CFT073 / ATCC 700928 / UPEC): rhaA (Q8FBE0)
- Escherichia coli O6:K15:H31 (strain 536 / UPEC): rhaA (Q0TAG0)
- Escherichia coli O7:K1 (strain IAI39 / ExPEC): rhaA (B7NUA3)
- Escherichia coli O8 (strain IAI1): rhaA (B7M6V5)
- Escherichia coli O81 (strain ED1a): rhaA (B7MQZ3)
- Escherichia coli O9:H4 (strain HS): rhaA (A8A706)
- Escherichia fergusonii (strain ATCC 35469 / DSM 13698 / CCUG 18766 / IAM 14443 / JCM 21226 / LMG 7866 / NBRC 102419 / NCTC 12128 / CDC 0568-73): rhaA (B7LVE0)
- Halalkalibacterium halodurans (strain ATCC BAA-125 / DSM 18197 / FERM 7344 / JCM 9153 / C-125) (Bacillus halodurans): rhaA (Q9KCL9)
- Klebsiella pneumoniae subsp. pneumoniae (strain ATCC 700721 / MGH 78578): rhaA (A6TGA7)
- Klebsiella variicola (strain 342) (Klebsiella pneumoniae): rhaA (B5XZ52)
- Lactiplantibacillus plantarum (strain ATCC BAA-793 / NCIMB 8826 / WCFS1) (Lactobacillus plantarum): rhaA (Q88S51)
- Listeria innocua serovar 6a (strain ATCC BAA-680 / CLIP 11262): rhaA (Q926R1)
- Listeria monocytogenes serotype 4a (strain HCC23): rhaA (B8DCW2)
- Listeria monocytogenes serotype 4b (strain CLIP80459): rhaA (C1L0I1)
- Listeria monocytogenes serotype 4b (strain F2365): rhaA (Q71VR4)
- Listeria monocytogenes serovar 1/2a (strain ATCC BAA-679 / EGD-e): rhaA (Q8Y3I7)
- Mannheimia succiniciproducens (strain KCTC 0769BP / MBEL55E): rhaA (Q65Q25)
- Oceanobacillus iheyensis (strain DSM 14371 / CIP 107618 / JCM 11309 / KCTC 3954 / HTE831): rhaA (Q8ESX0)
- Pectobacterium atrosepticum (strain SCRI 1043 / ATCC BAA-672) (Erwinia carotovora subsp. atroseptica): rhaA (Q6DA24)
- Pectobacterium carotovorum subsp. carotovorum (strain PC1): rhaA (C6DJR2)
- Rhodopirellula baltica (strain DSM 10527 / NCIMB 13988 / SH1): rhaA (Q7UYE5)
- Salmonella agona (strain SL483): rhaA (B5F0M7)
- Salmonella arizonae (strain ATCC BAA-731 / CDC346-86 / RSK2980): rhaA (A9MI67)
- Salmonella choleraesuis (strain SC-B67): rhaA (Q57HH0)
- Salmonella dublin (strain CT_02021853): rhaA (B5FPP3)
- Salmonella enteritidis PT4 (strain P125109): rhaA (B5QWY2)
- Salmonella gallinarum (strain 287/91 / NCTC 13346): rhaA (B5RFC5)
- Salmonella heidelberg (strain SL476): rhaA (B4TBY1)
- Salmonella newport (strain SL254): rhaA (B4SZZ1)
- Salmonella paratyphi A (strain AKU_12601): rhaA (B5BJG6)
- Salmonella paratyphi A (strain ATCC 9150 / SARB42): rhaA (Q5PKG4)
- Salmonella paratyphi B (strain ATCC BAA-1250 / SPB7): rhaA (A9MZC5)
- Salmonella paratyphi C (strain RKS4594): rhaA (C0Q3L2)
- Salmonella schwarzengrund (strain CVM19633): rhaA (B4TPQ7)
- Salmonella typhi: rhaA (Q8Z2V3)
- Salmonella typhimurium (strain LT2 / SGSC1412 / ATCC 700720): rhaA (P27031)
- Shigella boydii serotype 4 (strain Sb227): rhaA (Q31U86)
- Shigella flexneri: rhaA (Q83IU4)
- Shigella flexneri serotype 5b (strain 8401): rhaA (Q0SZ93)
- Shigella sonnei (strain Ss046): rhaA (Q3YV73)
- Shouchella clausii (strain KSM-K16) (Alkalihalobacillus clausii): rhaAB (Q5WL39)
- Tolumonas auensis (strain DSM 9187 / NBRC 110442 / TA 4): rhaA (C4LCV5)
- Yersinia pestis: rhaA (P58507)
- Yersinia pestis (strain Pestoides F): rhaA (A4TRT1)
- Yersinia pestis bv. Antiqua (strain Angola): rhaA (A9QYS2)
- Yersinia pestis bv. Antiqua (strain Antiqua): rhaA (Q1C0V8)
- Yersinia pestis bv. Antiqua (strain Nepal516): rhaA (Q1CEB2)
- Yersinia pseudotuberculosis serotype I (strain IP32953): rhaA (Q66FF4)
- Yersinia pseudotuberculosis serotype IB (strain PB1/+): rhaA (B2K1W1)
- Yersinia pseudotuberculosis serotype O:1b (strain IP 31758): rhaA (A7FN82)
- Yersinia pseudotuberculosis serotype O:3 (strain YPIII): rhaA (B1JNC9)
